Methyl Parathion
Brycon cephalus, Comparative Toxicogenomics Database, MeSH D008743

Methyl Parathion results in decreased activity of protein:
- ACHE, GDH, GPT (PMID 15147928)

Methyl Parathion results in increased activity of protein:
- CAT (PMID 16546452)
- GPT (PMID 15147928)

Interactions in context:
- Selenium inhibits the reaction [Methyl Parathion results in increased activity of CAT protein] (PMID 18655848)
